A drug

## Properties
- Formula: C876H1337N241O270S4
- Exact mass: 19680.7181
- Mol weight: 19692.71
- Type: Peptide
- Sequence: APPKAVLKLE PQWINVLQED SVTLTCRGTH SPESDSIQWF HNGNLIPTHT QPSYRFKANN NDSGEYTCQT GQTSLSDPVH LTVLSEWLVL QTPHLEFQEG ETIVLRCHSW KDKPLVKVTF FQNGKSKKFS RSDPNFSIPQ ANHSHSGDYH CTGNIGYTLY SSKPVTITVQ APSSSP (Disulfide bridge: 26-68, 107-151)

## Efficacy
- Immunomodulator

## Targets
- FCGR2B (CD32)

## Pathways of the targets
- B cell receptor signaling pathway (hsa04662)
- Fc gamma R-mediated phagosome formation (hsa04666)

The drug described above: Valziflocept (USAN)
KEGG drug D11339

## Classification
- Target-based classification of drugs > Not elsewhere classified > Organismal systems > Immune system > FCGR2B (CD32)

## Comment
- Treatment of systemic lupus erythematosus (SLE)

## Cross-references
- CAS: 1804910-11-9
- PubChem: 384585317
